EC 3.4.19.12, ubiquitinyl hydrolase 1 (SABIO-RK enzyme)
Other names: ubiquitin C-terminal hydrolase; yeast ubiquitin hydrolase
Class: Hydrolases > Acting on peptide bonds (peptide hydrolases) > Omega peptidases

Reactions measured:
- H2O + Ubiquitin fused C-terminal to tryptophan <-> Ubiquitin + Tryptophan
- H2O + Ubiquitin fused C-terminal to alanine-tryptophan <-> Ubiquitin + Ala-Trp
- H2O + Ubiquitin fused C-terminal to tryptophan-alanine <-> Ubiquitin + Trp-Ala
- H2O + Ubiquitin-AMC <-> Ubiquitin + 7-Amino-4-methylcoumarin
- H2O + Ubiquitin-AFC <-> Ubiquitin + 7-Amino-4-trifluoromethylcoumarin
- H2O + Arg-Leu-Arg-Gly-Gly-AMC <-> Arg-Leu-Arg-Gly-Gly + 7-Amino-4-methylcoumarin